iUMNK88_1353: Oxidative Phosphorylation
Organism: Escherichia coli UMNK88
51 reactions and 85 genes.

reaction | equation | compartment | EC | gene rule | PMID
ATPS4rpp: ATP synthase (four protons for one ATP) (periplasm) | ADP [cytosol] + 4 H+ [periplasm] + Phosphate [cytosol] <-> ATP [cytosol] + H2O [cytosol] + 3 H+ [cytosol] | several | 3.6.3.14 | ((atpF [UMNK88_4548] and atpE [UMNK88_4549] and atpB [UMNK88_4550]) and (atpC [UMNK88_4543] and atpD [UMNK88_4544] and atpG [UMNK88_4545] and atpA [UMNK88_4546] and atpH [UMNK88_4547]) and UMNK88_4551) or ((atpF [UMNK88_4548] and atpE [UMNK88_4549] and atpB [UMNK88_4550]) and (atpC [UMNK88_4543] and atpD [UMNK88_4544] and atpG [UMNK88_4545] and atpA [UMNK88_4546] and atpH [UMNK88_4547])) | -
CRNBTCT: Gamma-butyrobetainyl-CoA: carnitine CoA transferase | Gamma-butyrobetainyl-CoA + L-Carnitine <-> L-Carnitinyl-CoA + Gamma-butyrobetaine | cytosol | 2.8.3.21 | UMNK88_38 | -
CRNCAR: Carnitine-CoA racemase | L-Carnitinyl-CoA <-> D-carnitinyl-CoA | cytosol | 5.1.1 | UMNK88_36 | -
CRNCBCT: Crotonobetainyl-CoA: carnitine CoA transferase | L-Carnitine + Crotonobetainyl-CoA <-> L-Carnitinyl-CoA + Crotonobetaine | cytosol | 2.8.3.21 | UMNK88_38 | -
CRNCDH: Carnityl-CoA dehydratse | L-Carnitinyl-CoA <-> Crotonobetainyl-CoA + H2O | cytosol | 4.2.1.149 | UMNK88_36 | -
CTBTCAL2: Crotonobetaine-CoA Ligase | ATP + CoA + Crotonobetaine -> ADP + Crotonobetainyl-CoA + Phosphate | cytosol | - | UMNK88_37 | -
CRNCAL2: Carnitine-CoA Ligase | ATP + CoA + L-Carnitine -> ADP + L-Carnitinyl-CoA + Phosphate | cytosol | - | UMNK88_37 | -
CRNDCAL2: D-Carnitine-CoA Ligase | ATP + CoA + D-Carnitine -> ADP + D-carnitinyl-CoA + Phosphate | cytosol | - | UMNK88_37 | -
CYTBDpp: Cytochrome oxidase bd (ubiquinol-8: 2 protons) (periplasm) | 2 H+ [cytosol] + 0.5 O2 [cytosol] + Ubiquinol-8 [cytosol] -> H2O [cytosol] + 2 H+ [periplasm] + Ubiquinone-8 [cytosol] | several | - | UMNK88_1133 and appB [UMNK88_1134] | -
CYTBO3_4pp: Cytochrome oxidase bo3 (ubiquinol-8: 4 protons) (periplasm) | 4 H+ [cytosol] + 0.5 O2 [cytosol] + Ubiquinol-8 [cytosol] -> H2O [cytosol] + 4 H+ [periplasm] + Ubiquinone-8 [cytosol] | several | - | cyoD [UMNK88_479] and cyoC [UMNK88_480] and cyoB [UMNK88_481] and cyoA [UMNK88_482] | -
FDH4pp: Formate dehydrogenase (quinone-8) (periplasm) | Formate [periplasm] + 2 H+ [cytosol] + Ubiquinone-8 [cytosol] -> CO2 [periplasm] + H+ [periplasm] + Ubiquinol-8 [cytosol] | several | - | (UMNK88_4725 and fdxH [UMNK88_4726] and UMNK88_1879) or (UMNK88_1878 and fdxH [UMNK88_1880] and UMNK88_1881) | -
G3PD5: Glycerol-3-phosphate dehydrogenase (ubiquinone-8) | Glycerol 3-phosphate + Ubiquinone-8 -> Dihydroxyacetone phosphate + Ubiquinol-8 | cytosol | - | (glpA [UMNK88_2791] and glpB [UMNK88_2792] and glpC [UMNK88_2793]) or UMNK88_4193 | -
GLCDpp: Glucose dehydrogenase (ubiquinone-8 as acceptor) (periplasm) | D-Glucose [periplasm] + H2O [periplasm] + Ubiquinone-8 [cytosol] -> D-Gluconate [periplasm] + H+ [periplasm] + Ubiquinol-8 [cytosol] | several | - | UMNK88_123 or UMNK88_879 | -
HYD1pp: Hydrogenase (ubiquinone-8: 2 protons) (periplasm) | Hydrogen [cytosol] + 2 H+ [cytosol] + Ubiquinone-8 [cytosol] -> 2 H+ [periplasm] + Ubiquinol-8 [cytosol] | several | - | (UMNK88_1127 and UMNK88_1128 and hyaC [UMNK88_1129]) or (UMNK88_3751 and UMNK88_3752 and UMNK88_3753 and UMNK88_3754) or (UMNK88_3392 and UMNK88_3393 and UMNK88_3083 and UMNK88_3395 and UMNK88_3396 and UMNK88_3397) | -
L_LACD2: L-Lactate dehydrogenase (ubiquinone) | L-Lactate + Ubiquinone-8 -> Pyruvate + Ubiquinol-8 | cytosol | 1.1.2.3 | UMNK88_4392 or (UMNK88_353 and UMNK88_354 and UMNK88_355) | -
POX: Pyruvate oxidase | H2O + Pyruvate + Ubiquinone-8 -> Acetate + CO2 + Ubiquinol-8 | cytosol | - | UMNK88_967 | -
LDH_D2: D-lactate dehydrogenase | D-Lactate + Ubiquinone-8 -> Pyruvate + Ubiquinol-8 | cytosol | - | UMNK88_2677 | -
NADH16pp: NADH dehydrogenase (ubiquinone-8 & 3 protons) (periplasm) | 4 H+ [cytosol] + NADH [cytosol] + Ubiquinone-8 [cytosol] -> 3 H+ [periplasm] + NAD+ [cytosol] + Ubiquinol-8 [cytosol] | several | 1.6.5.3 | UMNK88_2826 and UMNK88_2827 and UMNK88_2828 and UMNK88_2829 and UMNK88_2830 and UMNK88_2831 and UMNK88_2832 and nuoG [UMNK88_2833] and nuoF [UMNK88_2834] and nuoE [UMNK88_2835] and nuoD [UMNK88_2836] and UMNK88_2837 and UMNK88_2838 | -
NO3R1pp: Nitrate reductase (Ubiquinol-8) (periplasm) | 2 H+ [cytosol] + Nitrate [cytosol] + Ubiquinol-8 [cytosol] -> H2O [cytosol] + 2 H+ [periplasm] + Nitrite [cytosol] + Ubiquinone-8 [cytosol] | several | - | (narI [UMNK88_1869] and narJ [UMNK88_1870] and narH [UMNK88_1545] and UMNK88_1544) or (UMNK88_1544 and narH [UMNK88_1545] and narJ [UMNK88_1546] and narI [UMNK88_1547]) | -
NTRIR2x: Nitrite Reductase (NADH) | 5 H+ + 3 NADH + Nitrite -> 2 H2O + 3 NAD+ + Ammonium | cytosol | 1.7.1.4, 1.7.1.15 | nirB [UMNK88_4131] and nirD [UMNK88_4132] | -
NADH5: NADH dehydrogenase (ubiquinone-8 ) | H+ + NADH + Ubiquinone-8 -> NAD+ + Ubiquinol-8 | cytosol | - | UMNK88_1380 | -
NADPHQR2: NADPH Quinone Reductase (Ubiquinone-8) | H+ + NADPH + Ubiquinone-8 -> NADP+ + Ubiquinol-8 | cytosol | - | UMNK88_3781 | -
NADTRHD: NAD transhydrogenase | NAD+ + NADPH -> NADH + NADP+ | cytosol | 1.6.1.3, 1.6.1.2, 1.6.1.1 | UMNK88_4799 or (UMNK88_2061 and UMNK88_2062) | -
PPK2: Polyphosphate kinase | ATP + Diphosphate <-> ADP + Inorganic triphosphate | cytosol | - | UMNK88_3098 | -
PPK: Polyphosphate kinase | ATP + Phosphate <-> ADP + Diphosphate | cytosol | - | UMNK88_3098 | -
QMO2: Quinol monooxygenase (Ubiquinol-8) | 2 O2 + Ubiquinol-8 -> 2 H+ + 2 Superoxide anion + Ubiquinone-8 | cytosol | - | UMNK88_3782 | -
SUCDi: Succinate dehydrogenase (irreversible) | Ubiquinone-8 + Succinate -> Fumarate + Ubiquinol-8 | cytosol | - | sdhC [UMNK88_757] and sdhD [UMNK88_758] and sdhA [UMNK88_759] and UMNK88_760 | -
THD2pp: NAD(P) transhydrogenase (periplasm) | 2 H+ [periplasm] + NADH [cytosol] + NADP+ [cytosol] -> 2 H+ [cytosol] + NAD+ [cytosol] + NADPH [cytosol] | several | 1.6.1.1 | UMNK88_2061 and UMNK88_2062 | -
TRDR: Thioredoxin reductase (NADPH) | H+ + NADPH + Oxidized thioredoxin -> NADP+ + Reduced thioredoxin | cytosol | 1.8.1.9, 1.6.4.5 | (trx [UMNK88_4590] and trxB [UMNK88_984]) or (trxB [UMNK88_984] and trx [UMNK88_3235]) | -
CYTBD2pp: Cytochrome oxidase bd (menaquinol-8: 2 protons) (periplasm) | 2 H+ [cytosol] + Menaquinol 8 [cytosol] + 0.5 O2 [cytosol] -> H2O [cytosol] + 2 H+ [periplasm] + Menaquinone 8 [cytosol] | several | - | UMNK88_1133 and appB [UMNK88_1134] | -
FDH5pp: Formate Dehydrogenase (menaquinone-8) (periplasm) | Formate [periplasm] + 2 H+ [cytosol] + Menaquinone 8 [cytosol] -> CO2 [periplasm] + H+ [periplasm] + Menaquinol 8 [cytosol] | several | - | (UMNK88_1878 and fdxH [UMNK88_1880] and UMNK88_1881) or (UMNK88_4725 and fdxH [UMNK88_4726] and UMNK88_1879) | -
DMSOR1: Dimethyl sulfoxide reductase (Menaquinol 8) | Dimethyl sulfoxide + Menaquinol 8 -> Dimethyl sulfide + H2O + Menaquinone 8 | cytosol | - | UMNK88_1045 and dmsB [UMNK88_1046] and UMNK88_1047 | -
G3PD6: Glycerol-3-phosphate dehydrogenase (menaquinone-8) | Glycerol 3-phosphate + Menaquinone 8 -> Dihydroxyacetone phosphate + Menaquinol 8 | cytosol | - | glpA [UMNK88_2791] and glpB [UMNK88_2792] and glpC [UMNK88_2793] | -
NO3R2pp: Nitrate reductase (Menaquinol-8) (periplasm) | 2 H+ [cytosol] + Menaquinol 8 [cytosol] + Nitrate [cytosol] -> H2O [cytosol] + 2 H+ [periplasm] + Menaquinone 8 [cytosol] + Nitrite [cytosol] | several | - | (narI [UMNK88_1869] and narJ [UMNK88_1870] and narH [UMNK88_1545] and UMNK88_1544) or (UMNK88_1544 and narH [UMNK88_1545] and narJ [UMNK88_1546] and narI [UMNK88_1547]) | -
HYD2pp: Hydrogenase (menaquinone8: 2 protons) (periplasm) | Hydrogen [cytosol] + 2 H+ [cytosol] + Menaquinone 8 [cytosol] -> 2 H+ [periplasm] + Menaquinol 8 [cytosol] | several | - | (UMNK88_1127 and UMNK88_1128 and hyaC [UMNK88_1129]) or (UMNK88_3751 and UMNK88_3752 and UMNK88_3753 and UMNK88_3754) | -
QMO3: Quinol monooxygenase (menaquinol 8) | Menaquinol 8 + 2 O2 -> 2 H+ + Menaquinone 8 + 2 Superoxide anion | cytosol | - | UMNK88_3782 | -
L_LACD3: L-Lactate dehydrogenase (menaquinone) | L-Lactate + Menaquinone 8 -> Menaquinol 8 + Pyruvate | cytosol | 1.1.2.3 | UMNK88_4392 or (UMNK88_353 and UMNK88_354 and UMNK88_355) | -
TMAOR1: Trimethylamine N-oxide reductase (menaquinol 8) | H+ + Menaquinol 8 + Trimethylamine N-oxide -> H2O + Menaquinone 8 + Trimethylamine | cytosol | - | UMNK88_1045 and dmsB [UMNK88_1046] and UMNK88_1047 | -
NADH10: NADH dehydrogenase (menaquinone-8 & 0 protons) | H+ + Menaquinone 8 + NADH -> Menaquinol 8 + NAD+ | cytosol | - | UMNK88_1380 | -
TMAOR1pp: Trimethylamine N-oxide reductase (menaquinol 8) (periplasm) | H+ [periplasm] + Menaquinol 8 [cytosol] + Trimethylamine N-oxide [periplasm] -> H2O [periplasm] + Menaquinone 8 [cytosol] + Trimethylamine [periplasm] | several | - | torC [UMNK88_1150] and torA [UMNK88_1151] | -
NADH17pp: NADH dehydrogenase (menaquinone-8 & 3 protons) (periplasm) | 4 H+ [cytosol] + Menaquinone 8 [cytosol] + NADH [cytosol] -> 3 H+ [periplasm] + Menaquinol 8 [cytosol] + NAD+ [cytosol] | several | 1.6.5.3 | UMNK88_2826 and UMNK88_2827 and UMNK88_2828 and UMNK88_2829 and UMNK88_2830 and UMNK88_2831 and UMNK88_2832 and nuoG [UMNK88_2833] and nuoF [UMNK88_2834] and nuoE [UMNK88_2835] and nuoD [UMNK88_2836] and UMNK88_2837 and UMNK88_2838 | -
DMSOR1pp: Dimethyl sulfoxide reductase (Menaquinol 8) (periplasm) | Dimethyl sulfoxide [periplasm] + Menaquinol 8 [cytosol] -> Dimethyl sulfide [periplasm] + H2O [periplasm] + Menaquinone 8 [cytosol] | several | - | - | -
NADPHQR3: NADPH Quinone Reductase (Menaquinone-8) | H+ + Menaquinone 8 + NADPH -> Menaquinol 8 + NADP+ | cytosol | - | UMNK88_3781 | -
DMSOR2: Dimethyl sulfoxide reductase (Demethylmenaquinol 8) | 2-Demethylmenaquinol 8 + Dimethyl sulfoxide -> 2-Demethylmenaquinone 8 + Dimethyl sulfide + H2O | cytosol | - | UMNK88_1045 and dmsB [UMNK88_1046] and UMNK88_1047 | -
G3PD7: Glycerol-3-phosphate dehydrogenase (demethylmenaquinone-8) | 2-Demethylmenaquinone 8 + Glycerol 3-phosphate -> 2-Demethylmenaquinol 8 + Dihydroxyacetone phosphate | cytosol | 1.1.99.5 | glpA [UMNK88_2791] and glpB [UMNK88_2792] and glpC [UMNK88_2793] | -
TMAOR2: Trimethylamine N-oxide reductase (demethylmenaquinol 8) | 2-Demethylmenaquinol 8 + H+ + Trimethylamine N-oxide -> 2-Demethylmenaquinone 8 + H2O + Trimethylamine | cytosol | - | UMNK88_1045 and dmsB [UMNK88_1046] and UMNK88_1047 | -
HYD3pp: Hydrogenase (Demethylmenaquinone-8: 2 protons) (periplasm) | 2-Demethylmenaquinone 8 [cytosol] + Hydrogen [cytosol] + 2 H+ [cytosol] -> 2-Demethylmenaquinol 8 [cytosol] + 2 H+ [periplasm] | several | 1.18.99.1 | (UMNK88_1127 and UMNK88_1128 and hyaC [UMNK88_1129]) or (UMNK88_3751 and UMNK88_3752 and UMNK88_3753 and UMNK88_3754) | -
TMAOR2pp: Trimethylamine N-oxide reductase (demethylmenaquinol 8) (periplasm) | 2-Demethylmenaquinol 8 [cytosol] + H+ [periplasm] + Trimethylamine N-oxide [periplasm] -> 2-Demethylmenaquinone 8 [cytosol] + H2O [periplasm] + Trimethylamine [periplasm] | several | - | torC [UMNK88_1150] and torA [UMNK88_1151] | -
NADH18pp: NADH dehydrogenase (demethylmenaquinone-8 & 3 protons) (periplasm) | 2-Demethylmenaquinone 8 [cytosol] + 4 H+ [cytosol] + NADH [cytosol] -> 2-Demethylmenaquinol 8 [cytosol] + 3 H+ [periplasm] + NAD+ [cytosol] | several | 1.6.5.3 | UMNK88_2826 and UMNK88_2827 and UMNK88_2828 and UMNK88_2829 and UMNK88_2830 and UMNK88_2831 and UMNK88_2832 and nuoG [UMNK88_2833] and nuoF [UMNK88_2834] and nuoE [UMNK88_2835] and nuoD [UMNK88_2836] and UMNK88_2837 and UMNK88_2838 | -
NADH9: NADH dehydrogenase (demethylmenaquinone-8 & 0 protons) | 2-Demethylmenaquinone 8 + H+ + NADH -> 2-Demethylmenaquinol 8 + NAD+ | cytosol | - | UMNK88_1380 | -
NADPHQR4: NADPH Quinone Reductase (2-Demethylmenaquinone-8) | 2-Demethylmenaquinone 8 + H+ + NADPH -> 2-Demethylmenaquinol 8 + NADP+ | cytosol | - | UMNK88_3781 | -

Genes: atpF, atpE, atpB, atpC, atpD, atpG, atpA, atpH, UMNK88_4551, UMNK88_37, UMNK88_38, UMNK88_36, UMNK88_1133, appB, cyoD, cyoC, cyoB, cyoA, UMNK88_1045, dmsB, UMNK88_1047, UMNK88_1878, fdxH, UMNK88_1881, UMNK88_4725, UMNK88_1879, glpA, glpB, glpC, UMNK88_4193, UMNK88_123, UMNK88_879, UMNK88_1127, UMNK88_1128, hyaC, UMNK88_3751, UMNK88_3752, UMNK88_3753, UMNK88_3754, UMNK88_3392, UMNK88_3393, UMNK88_3083, UMNK88_3395, UMNK88_3396, UMNK88_3397, UMNK88_4392, UMNK88_353, UMNK88_354, UMNK88_355, UMNK88_2677, UMNK88_1380, UMNK88_2826, UMNK88_2827, UMNK88_2828, UMNK88_2829, UMNK88_2830, UMNK88_2831, UMNK88_2832, nuoG, nuoF, nuoE, nuoD, UMNK88_2837, UMNK88_2838, narI, narJ, narH, UMNK88_1544, UMNK88_3781, UMNK88_4799, UMNK88_2061, UMNK88_2062, nirB, nirD, UMNK88_967, UMNK88_3098, UMNK88_3782, sdhC, sdhD, sdhA, UMNK88_760, torC, torA, trx, trxB